MNXR182664: RXN0-5244.c.chlamyexp.CPD-9717_CPD-9955

Reaction: ubiquinol-7 = ubiquinone-7
Not balanced or not checked.

The same reaction in each source database:
- ModelSEED rxn38982 (RXN0-5244.c.chlamyexp.CPD-9717_CPD-9955): 2 H+ + coenzyme-Q7 = ubiquinol(7)
